Reaction: CDPethanolamine:L-serine ethanolaminephosphotransferase
KEGG reaction R02563

Equation
CDP-ethanolamine + L-Serine <=> CMP + L-Serine-phosphoethanolamine

Compounds
- CMP (C00055, C9H14N3O8P)
- L-Serine (C00065, C3H7NO3)
- CDP-ethanolamine (C00570, C11H20N4O11P2)
- L-Serine-phosphoethanolamine (C03872, C5H13N2O6P)

Substrate-product pairs
- CMP / CDP-ethanolamine (RC00002)
- L-Serine / L-Serine-phosphoethanolamine (RC00017)
- CDP-ethanolamine / L-Serine-phosphoethanolamine (RC02795)

Pathways
- Glycerophospholipid metabolism (map00564)

Enzymes
- serine-phosphoethanolamine synthase (EC 2.7.8.4)

Cross-references
- RHEA: 22659
